HIT1 (SGD:S000003816)
Organism: Saccharomyces cerevisiae S288C
Type: Gene Ontology causal activity model

Annotated activities:
- HIT1 acts in maturation of LSU-rRNA from tricistronic rRNA transcript (SSU-rRNA, 5.8S rRNA, LSU-rRNA) [mutant phenotype: PMID 25170085]
- HIT1 acts in box C/D snoRNP assembly [mutant phenotype: PMID 25170085]
- HIT1 has zinc ion binding [automatically integrated combinatorial: PMID 30358795]
Other statements:
- HIT1 (located in cytoplasm) [high throughput direct assay: PMID 14562095]
- HIT1 (located in nucleus) [high throughput direct assay: PMID 14562095]